D-amino-acid oxidase (gene DAO, UniProt P14920, HMDBP00206, locus 12q24); also called DAAO, DAMOX, DAO

Organism: Homo sapiens
EC: 1.4.3.3
Location: Peroxisome
General function: Involved in D-amino-acid oxidase activity
Specific function: Regulates the level of the neuromodulator D-serine in the brain. Has high activity towards D-DOPA and contributes to dopamine synthesis. Could act as a detoxifying agent which removes D-amino acids accumulated during aging. Acts on a variety of D-amino acids with a preference for those having small hydrophobic side chains followed by those bearing polar, aromatic, and basic groups. Does not act on acidic amino acids.
Domains: DAO (PF01266)

Reactions
A D-amino acid + Water + Oxygen = a 2-oxo acid + Ammonia + Hydrogen peroxide (experimental data)
reaction R00366 (experimental data)
reaction R02457 (experimental data)
reaction R02894 (experimental data)
reaction R04221 (experimental data)
reaction R07400 (experimental data)

Pathways
Arginine and proline metabolism (map00330); Arginine and proline metabolism (map00330); Arginine: Glycine Amidinotransferase Deficiency (AGAT Deficiency) (SMP00362); Creatine deficiency, guanidinoacetate methyltransferase deficiency (SMP00504); D-Arginine and D-Ornithine Metabolism (SMP00036); D-Arginine and D-ornithine metabolism (map00472); Glycine, serine and threonine metabolism (map00260); Guanidinoacetate Methyltransferase Deficiency (GAMT Deficiency) (SMP00188); Hyperornithinemia with gyrate atrophy (HOGA) (SMP00505); Hyperornithinemia-hyperammonemia-homocitrullinuria [HHH-syndrome] (SMP00506); Hyperprolinemia Type I (SMP00361); Hyperprolinemia Type II (SMP00360); L-arginine:glycine amidinotransferase deficiency (SMP00507); Ornithine Aminotransferase Deficiency (OAT Deficiency) (SMP00363); Peroxisome (map04146); Prolidase Deficiency (PD) (SMP00207); Prolinemia Type II (SMP00208)

Associated metabolites
1-Pyrroline-4-hydroxy-2-carboxylate; 1-Pyrroline-2-carboxylic acid; D-Proline; 4-Hydroxyproline; 5-Amino-2-oxopentanoic acid; D-Ornithine; Glyoxylic acid; Glycine; FAD; Ammonia; Pyruvic acid; D-Alanine; Oxygen; Water; Hydrogen peroxide; D-Arginine; cis-4-Hydroxy-D-proline; Cephalosporin C; (7R)-7-(5-Carboxy-5-oxopentanoyl)aminocephalosporinate

Gene Ontology
Biological process: cellular nitrogen compound metabolic process; proline catabolic process; dopamine biosynthetic process; glyoxylate metabolic process; D-alanine catabolic process; D-serine catabolic process; leucine metabolic process
Cellular component: cytosol; peroxisomal matrix; peroxisomal membrane
Function: binding; catalytic activity; oxidoreductase activity; oxidoreductase activity, acting on the ch-nh2 group of donors; oxidoreductase activity, acting on the ch-nh2 group of donors, oxygen as acceptor; d-amino-acid oxidase activity
Molecular function: FAD binding; protein dimerization activity; D-amino-acid oxidase activity
Process: metabolic process; oxidation reduction

References
PMID 14702039, PMID 15489334, PMID 2901986, PMID 1356107, PMID 17088322, PMID 17303072, PMID 18455394